Organism: Homo sapiens

Regulation collected from pathway and interaction resources:
1. AR (Androgen receptor) regulates transcription of [this gene product] [HTRIdb; PMID 20610535]
2. TP53 (Cellular tumor antigen p53) induces transcription of [this gene product] [HTRI, HTRIdb, DoRothEA confidence D; PMID 17404570]
3. TP63 (Tumor protein 63) induces transcription of [this gene product] [HTRI, HTRIdb, DoRothEA confidence D; PMID 17404570]

Intercellular roles and location: cell surface, intracellular, plasma membrane, tight junction, transmembrane

Target: CLDN20
Identifier: P56880
Protein name: Claudin-20